T 0070907
Danio rerio, Comparative Toxicogenomics Database, MeSH C458508

T 0070907 results in decreased expression of mRNA:
- apobb.1, apoea, cpt2, mttp, pparaa (PMID 38860666)

T 0070907 results in increased expression of mRNA:
- pon1 (PMID 38860666)

Effects on cell and tissue processes:
- T 0070907 affects circulatory system development, in Embryo, Nonmammalian, Cardiovascular System (PMID 38860666)
- [T 0070907 affects embryo development] which affects circulatory system development, in Embryo, Nonmammalian, Cardiovascular System (PMID 38860666)
- T 0070907 affects embryo development, in Body Regions (PMID 34302850)
- T 0070907 affects embryo development, in Yolk Sac (PMID 34302850)
- T 0070907 affects embryo development, in Embryo, Nonmammalian (PMID 38860666)
- [T 0070907 affects embryo development] which affects pancreas development, in Body Regions, Pancreas (PMID 34302850)
- [T 0070907 affects embryo development] which affects skeletal system development, in Embryo, Nonmammalian, Spine (PMID 38860666)
- [T 0070907 affects embryo development] which results in decreased swim bladder inflation, in Embryo, Nonmammalian, Air Sacs (PMID 38860666)
- T 0070907 affects feeding behavior, in Embryo, Nonmammalian, Yolk Sac (PMID 38860666)
- T 0070907 affects lipid metabolic process, in Embryo, Nonmammalian (PMID 34302850)
- [T 0070907 affects lipid metabolic process] which results in decreased abundance of Lipids, in Embryo, Nonmammalian (PMID 34302850)
- [T 0070907 results in decreased swim bladder inflation] which results in decreased locomotion, in Embryo, Nonmammalian, Air Sacs (PMID 38860666)
- T 0070907 affects pancreas development, in Embryo, Nonmammalian, Pancreas (PMID 34302850)
- [2,4,6-trimethyl-N-((3'-(methylsulfonyl)-4-biphenylyl)methyl)-N-((5-(trifluoromethyl)-2-furanyl)methyl)benzenesulfonamide co-treated with LG 100754 co-treated with T 0070907] inhibits the reaction [tributyltin results in increased positive regulation of sequestering of triglyceride], in Adipose Tissue, White (PMID 26812627)
- T 0070907 inhibits the reaction [Docosahexaenoic Acids results in increased positive regulation of sequestering of triglyceride], in Adipose Tissue, White (PMID 26812627)
- T 0070907 inhibits the reaction [Rosiglitazone results in increased positive regulation of sequestering of triglyceride], in Adipose Tissue, White (PMID 26812627)
- T 0070907 results in decreased positive regulation of sequestering of triglyceride, in Adipose Tissue, White (PMID 26812627)
- T 0070907 affects skeletal system development, in Embryo, Nonmammalian, Spine (PMID 38860666)
- T 0070907 results in decreased swim bladder inflation, in Embryo, Nonmammalian, Air Sacs (PMID 38860666)
